MNXR203708: reaction in the MetaNetX namespace

Reaction: S-adenosyl-L-homocysteine + N(2)-methylguanosine(7) in tRNA = S-adenosyl-L-methionine + guanosine(7) in tRNA
Not balanced or not checked.

The same reaction in each source database:
- Rhea 83419: guanosine(7) in tRNA + S-adenosyl-L-methionine = N(2)-methylguanosine(7) in tRNA + S-adenosyl-L-homocysteine + H(+)
